A compound

## Properties
* Formula: C8H10N4O2. C7H5O2. Na
* Exact mass: 338.0991
* Mol weight: 338.29

The compound described above: Sodium caffeine benzoate
KEGG compound C13403

## Comment
* Same as: D02409

## Cross-references
* CAS: 8000-95-1
* PubChem: 586145
* ChEBI: 32140
* J-GLOBAL: J519.877A
